Organism: Anaeromyxobacter dehalogenans (strain ATCC BAA-258 / DSM 21875 / 2CP-1)

Sub-pathway: dUMP from dCTP (dUTP route)
Step 2 of 2: Deoxyuridine 5'-triphosphate nucleotidohydrolase, gene dut (A2cp1_1236), UniProt B8JFZ2, EC 3.6.1.23
  dUTP + H2O = dUMP + diphosphate + H(+) [RHEA:10248]
  Cofactors: Mg(2+)
  Evidence for the pathway: by sequence model

Pathway: dUMP biosynthesis (pyrimidine metabolism) in Anaeromyxobacter dehalogenans (strain ATCC BAA-258 / DSM 21875 / 2CP-1).
